Bacillus subtilis 168: enzymatic reactions outside pathways, EC 6.4

Source: BsubCyc

Reactions:
- ATP + acetyl-CoA + hydrogen carbonate => H+ + malonyl-CoA + phosphate + ADP (EC 6.4.1.2; ACETYL-COA-CARBOXYLTRANSFER-RXN)
   enzyme: acetyl-CoA carboxylase subunit (biotin carboxylase subunit), encoded by accC (BSU24340)
   enzyme: putative acyl-CoA carboxylase, encoded by yqjD (BSU23920)
   enzyme: acetyl-CoA carboxylase subunit (biotin carboxyl carrier subunit), encoded by accB (BSU24350)
   enzyme: acetyl-CoA carboxylase, encoded by accA (BSU29200) + accD (BSU29210)
- 3-methylcrotonyl-CoA + hydrogen carbonate + ATP => 3-methylglutaconyl-CoA + ADP + phosphate + H+ (EC 6.4.1.4; METHYLCROTONYL-COA-CARBOXYLASE-RXN)
   enzyme: putative methylcrotonoyl-CoA carboxylase, encoded by yngE (BSU18210); evidence: computational, PMID 22960854
- hydrogen carbonate + pyruvate + ATP => H+ + oxaloacetate + ADP + phosphate (EC 6.4.1.1; PYRUVATE-CARBOXYLASE-RXN)
   enzyme: pyruvate carboxylase, encoded by pycA (BSU14860)
